Reaction: H(+) (MNXM1) + 2,2-bis(4-chlorophenyl)ethanol (MNXM4955) + chloride (MNXM735978) = 1-chloro-2,2-bis(4-chlorophenyl)ethane (MNXM4230) + H2O (WATER)
Mass and charge balanced.

The same reaction in each source database:
- KEGG: 1-Chloro-2,2-bis(4'-chlorophenyl)ethane + H2O <=> 2,2-Bis(4'-chlorophenyl)ethanol + Hydrochloric acid
- ModelSEED: H2O + DDMS = H+ + Cl- + DDOH

Names: R05477

Source identifiers: KEGG R05477, ModelSEED rxn03774
MetaNetX MNXR109619
